Biosynthesis of anticancer phytochemical compounds and their chemistry
Biosynthesis of anticancer phytochemical compounds and their chemistry. Amandeep Dogra, et al. Front Pharmacol. 2023;14:1136779. PMC10034375, F5

Presumed biosynthetic pathway of parthenolide biosynthesis. Fernesyl diphosphate synthase takes two molecules of isopentenyl pyrophosphate and 1 molecule of dimenthylally pyrophosphate to form farnesyl diphosphate.
